SRP14: innate immunity interactions
Curated in InnateDB. Organism: Homo sapiens.

BMI1 physically associates with SRP14 (physical association). coimmunoprecipitation, epithelial cell, prostate gland, PMID 24457600